Regulator: D-thyroxine
Type: small molecule
Organism: Homo sapiens
Identifier: CHEBI:30659

Targets:
- D-thyroxine (small molecule) up-regulates the activity of THR (protein family) by chemical activation. PMID 6777394
- D-thyroxine (small molecule) up-regulates the activity of THRA by chemical activation. PMID 6777394
- D-thyroxine (small molecule) up-regulates the activity of THRB by chemical activation. PMID 6777394